# TCF12
Type: protein
Organism: Homo sapiens
Identifier: Q99081
Protein name: Transcription factor 12

Targets:
- TCF12 is a component of MYOD/HEB (complex). PMID 16847330
- TCF12 increases the expression of NOTCH3 by transcriptional regulation (indirect). PMID 22577461
- TCF12 increases the expression of PTCRA by transcriptional regulation (indirect). PMID 22577461